Regulon: CymR regulon
Species: Macrococcus caseolyticus JCSC5402
Database: RegPrecise 3
Biological process: Cysteine metabolism
Effector: O-acetyl-L-serine; CysK, cysteine synthetase
Regulator family: Rrf2
Regulator locus tag: MCCL_1264
Regulog: CymR - Staphylococcaceae
Regulator type: Transcription factor
Regulation mode: repressor
Size: 10 genes in 6 operons
Method: comparative genomics reconstruction; positions are relative to the first gene's start codon

Regulated operons:
- tcyP. Site: TAATTCTTAgTAtTcTtATAGGAtTac at 32 (score 5.5). Genes: tcyP (MCCL_0267): L-cystine uptake protein tcyP.
- tcyA-tcyB-tcyC. Site: CTATTCCGAGTAAATTGATATGAATAG at -38 (score 5.3). Genes: tcyA (MCCL_1425): L-cystine uptake ABC transporter, L-cystine-binding protein TcyA; tcyB (MCCL_1424): L-cystine uptake ABC transporter, permease protein TcyB; tcyC (MCCL_1423): L-cystine uptake ABC transporter, ATP-binding protein TcyC.
- SA2080. Site: TATTTCCTAGATAATAAATAATGTATT at -256 (score 4.5). Genes: SA2080 (MCCL_0131): putative acyl-CoA dehydrogenase.
- SA1850. Site: TATTTCTTACTAAATCTATCGGAATTA at -40 (score 5.8). Genes: SA1850 (MCCL_0379): putative transporter for thiosulphate.
- mccA-mccB-luxS. Site: TAATCCCGAGTTATCTGATAAGAATAA at -46 (score 5.6). Genes: mccA (MCCL_1789): cystathionine beta-synthase; mccB (MCCL_1790): cystathionine gamma-lyase; luxS (MCCL_1791): S-ribosylhomocysteinase.
- cysK. Site: TAAATCCGATAAGCGTAATAAGAATAA at -50 (score 5.4). Genes: cysK (MCCL_1900): cysteine synthase.
